Organism: Homo sapiens

Regulation collected from pathway and interaction resources:
HDAC1 (Histone deacetylase 1) inhibits [this gene product] [HINT, Wang; PMID 16049007, 16982778]
TP53 (Cellular tumor antigen p53) activates [this gene product] [SPIKE, Wang; PMID 18431400]
Signalling regulators without a cited paper, each activates [this gene product]: ATF2, TP63 [Wang]
TP53 (Cellular tumor antigen p53) induces transcription of [this gene product] [DoRothEA-reviews, ExTRI, JASPAR, KEGG, NTNU.Curated, PAZAR, RegNetwork, TFactS, TRED, DoRothEA confidence A; PMID 10692390, 12011991, 15578720, 17204482, 17700520]
HDAC1 (Histone deacetylase 1) represses transcription of [this gene product] [GOA, SIGNOR, TRRUST; PMID 10709100, 18247378, 23770133]
JUN (Transcription factor Jun) induces transcription of [this gene product] [ExTRI, NTNU.Curated, TFactS, DoRothEA confidence D; PMID 21187389, 2124518, 9040939]
ATF2 (Cyclic AMP-dependent transcription factor ATF-2) induces transcription of [this gene product] [ExTRI, NTNU.Curated; PMID 17189429, 17700520]
ETS1 (Protein C-ets-1) induces transcription of [this gene product] [ExTRI, NTNU.Curated, TFactS, DoRothEA confidence D; PMID 21187389, 9040939]
NR3C1 (Glucocorticoid receptor) induces transcription of [this gene product] [GEREDB, NTNU.Curated; PMID 17016446, 2005127]
SP1 (Transcription factor Sp1) induces transcription of [this gene product] [ENCODE-distal, ExTRI, TRRUST, DoRothEA confidence D; PMID 16304843, 17376297]
SPDEF (SAM pointed domain-containing Ets transcription factor) induces transcription of [this gene product] [ExTRI, TRRUST, DoRothEA confidence D; PMID 12907642, 15466179]
TP63 (Tumor protein 63) induces transcription of [this gene product] [ARACNe-GTEx, ExTRI, GEREDB, JASPAR, RegNetwork, TRED, DoRothEA confidence B; PMID 15466179, 15578720]
AR (Androgen receptor) represses transcription of [this gene product] [DoRothEA-A, ExTRI, GEREDB, HTRI, HTRIdb, SIGNOR, TRRUST, DoRothEA confidence A; PMID 16304843]
E2F1 (Transcription factor E2F1) induces transcription of [this gene product] [ExTRI, NTNU.Curated, SIGNOR, TRRUST, DoRothEA confidence D; PMID 20197383]
FOS (Protein c-Fos) induces transcription of [this gene product] [NTNU.Curated, PAZAR, DoRothEA confidence D; PMID 2124518]
MBD2 (Methyl-CpG-binding domain protein 2) represses transcription of [this gene product] [GOA; PMID 23770133]
PGR (Progesterone receptor) induces transcription of [this gene product] [NTNU.Curated; PMID 2005127]
SMAD2 (SMAD family member 2) induces transcription of [this gene product] [ExTRI, NTNU.Curated, TFactS; PMID 17204482]
SMAD3 (SMAD family member 3) induces transcription of [this gene product] [NTNU.Curated, TFactS, DoRothEA confidence D; PMID 17204482]
YY1 (Transcriptional repressor protein YY1) represses transcription of [this gene product] [NTNU.Curated; PMID 19002874]
ZEB1 (Zinc finger E-box-binding homeobox 1) induces transcription of [this gene product] [NTNU.Curated; PMID 12088870]
hsa-miR-21 targets the mRNA of [this gene product] [miRTarBase, miRecords; PMID 18270520, 19253296, 21636785, 26296971, 27409165]
hsa-miR-103a-3p targets the mRNA of [this gene product] [miRTarBase; PMID 26296971, 27409165]
hsa-miR-107 targets the mRNA of [this gene product] [miRTarBase; PMID 26296971, 27409165]
hsa-miR-7-5p targets the mRNA of [this gene product] [miRTarBase; PMID 26296971, 27409165]
hsa-miR-1-3p targets the mRNA of [this gene product] [miRecords; PMID 15685193]
Binding partners, no direction known: PRSS21 [IntAct, Lit-BM-17; PMID 20211623]

Intercellular roles and location: ecm, ecm regulator, extracellular, intracellular, secreted, transmembrane

Target: SERPINB5
Identifier: P36952
Protein name: Serpin B5